Reaction: UDP + Kinetin-7-beta-D-glucoside = kinetin + UDP-alpha-D-glucose
Not balanced or not checked.

The same reaction in each source database:
- SABIO-RK: UDPglucose + Kinetin = UDP + Kinetin-7-beta-D-glucoside

Names: cytokinin 7-beta-glucosyltransferase
EC numbers: 2.4.1.118 (cytokinin 7-beta-glucosyltransferase)
Source identifiers: SABIO-RK 13130
MetaNetX MNXR144388
